Pyridoxin Biosynthesis in Methanococcus maripaludis
Subsystem of Richards2016 - Genome-scale metabolic reconstruction of Methanococcus maripaludis (iMR539) (BioModels BIOMD0000001099), a genome-scale metabolic model of Methanococcus maripaludis. It holds 1 reaction and 1 gene.

1. 3-Phosphoserine:2-oxoglutarate aminotransferase, EC 2.6.1.52
   3-Phosphonooxypyruvate + L-Glutamate => 2-Oxoglutarate + phosphoserine  (cytosol)
   Genes: MMP0391